Ganglioside-GT1c (cpd37149) in ModelSEED biochemistry

formula C78H127N5O47R, charge -3; SMILES *C(=O)N[C@@H](CO[C@@H]1O[C@H](CO)[C@@H](O[C@@H]2O[C@H](CO)[C@H](O[C@@H]3O[C@H](CO)[C@H](O)[C@H](O[C@@H]4O[C@H](CO)[C@H](O)[C@H](O)[C@H]4O)[C@H]3NC(C)=O)[C@H](O[C@]3(C(=O)[O-])C[C@H](O)[C@@H](NC(C)=O)[C@H]([C@H](O)[C@@H](CO)O[C@]4(C(=O)[O-])C[C@H](O)[C@@H](NC(C)=O)[C@H]([C@H](O)[C@@H](CO)O[C@]5(C(=O)[O-])C[C@H](O)[C@@H](NC(C)=O)[C@H]([C@H](O)[C@H](O)CO)O5)O4)O3)[C@H]2O)[C@H](O)[C@H]1O)[C@H](O)/C=C/CCCCCCCCCCCCC

Synonyms: (II3(Neu5Ac)3Gg4Cer; GT1c(3-); a ganglioside GT1c; ganglioside GT1c (d18:1(4E))

MetaCyc Ganglioside-GT1c; ChEBI 87789

Formed in:
- UDP-D-galactopyranose + Ganglioside-GT2 <=> UDP + H+ + Ganglioside-GT1c (rxn46021)
- H2O + Ganglioside-GQ1c <=> Neu5Ac + Ganglioside-GT1c (rxn52644)
Consumed in:
- CMP-N-acetylneuraminate + Ganglioside-GT1c <=> CMP + H+ + Ganglioside-GQ1c (rxn47939)